Organism: Homo sapiens
General function: Involved in metal ion binding
Specific function: Metallothioneins have a high content of cysteine residues that bind various heavy metals; these proteins are transcriptionally regulated by both heavy metals and glucocorticoids
Domains: Metallothio (PF00131)

Associated metabolites:
Cadmium

Gene Ontology:
Function: ion binding; cation binding; metal ion binding; binding

References:
PMID 15489334

Protein: Metallothionein-1M (gene MT1M, UniProt Q8N339, HMDBP10891, locus 16q13); also called MT-1M, MT-IM, Metallothionein-IM